Type: protein
Organism: Homo sapiens

Curated causal relations that act on it:
1. DYRK1A (Dual specificity tyrosine-phosphorylation-regulated kinase 1A) up-regulates the activity of [this protein] by phosphorylation at Ser28 (FEKLDRAsPDLWPEQ).
  Evidence (PMID 21498570; Homo sapiens, T-98G cell): Here we report that DYRK1A can specifically phosphorylate [this protein] on serine residue 28, and that this phosphorylation is required for DREAM assembly.

Regulated entity: LIN52
Identifier: Q52LA3
Protein name: Protein lin-52 homolog